Chondroitin Sulfate Proteoglycans
Bos taurus, Comparative Toxicogenomics Database, MeSH D011508

Interactions in context:
- [ALB protein binds to Linoleic Acid] which affects the secretion of Chondroitin Sulfate Proteoglycans (PMID 11522680)
- [[ALB protein binds to Linoleic Acid] which affects the secretion of Chondroitin Sulfate Proteoglycans] which results in decreased expression of SDC1 mRNA (PMID 11522680)
- [[ALB protein binds to Linoleic Acid] which affects the secretion of Chondroitin Sulfate Proteoglycans] which results in decreased expression of VCAN mRNA (PMID 11522680)
